EC 1.14.14.109: 3-hydroxyindolin-2-one monooxygenase (BRENDA)
BRENDA pathways: benzoxazinoid glucosides biosynthesis
KEGG pathways: Benzoxazinoid biosynthesis; Biosynthesis of secondary metabolites
MetaCyc pathways: DIBOA-glucoside biosynthesis

Protein:
- Zea mays [Spiteller 2001, Persans 2001]
- hybrid Blizzard; Zea mays [Glawischnig 1999]
- CYP71C1 (Q43250); Zea mays [Frey 1997]

Substrates and products:
- 3-hydroxyindolin-2-one + [reduced NADPH-hemoprotein reductase] + O2 -> 2-hydroxy-2H-1,4-benzoxazin-3(4H)-one + [oxidized NADPH-hemoprotein reductase] + H2O; Zea mays [Frey 1997, Glawischnig 1999, Spiteller 2001]

Cofactors:
- cytochrome P450; Zea mays [Frey 1997, Glawischnig 1999, Spiteller 2001, Persans 2001]

KM:
- 0.031 mM for 3-hydroxyindolin-2-one (native enzyme, in 50 mM potassium phosphate, pH 7.5, at 25°C); Zea mays [Glawischnig 1999]
- 0.036 mM for 3-hydroxyindolin-2-one (recombinant enzyme, in 50 mM potassium phosphate, pH 7.5, at 25°C); Zea mays [Glawischnig 1999]

Specific activity:
- 0.0002 µmol/min/mg (recombinant enzyme, at pH 7.5 and 25°C); Zea mays [Glawischnig 1999]

Expression:
- CYP71C1 transcript levels in shoots and roots are unaffected by phenobarbital treatment with or without triasulfuron. The pathogens Erwinia stuartii and Acidovorax avenae induce CYP71C3 transcript 1.9 and 2.5fold, respectively; Zea mays [Persans 2001]
- down-regulated (CYP71C1 is repressed in older naphthalic anhydride and naphthalic anhydride/triasulfuron-treated seedling shoots); Zea mays [Persans 2001]
- up-regulated (CYP71C1 is expressed at a significant and equal level in 2.5 and 6.5 day old seedling shoots, induced 2.1fold in naphthalic anhydride- and naphthalic anhydride/triasulfuron-treated 2.5 day old seedling shoots); Zea mays [Persans 2001]

Localisation:
- microsome; Zea mays [Frey 1997, Glawischnig 1999]

Source tissue:
- root; Zea mays [Persans 2001]
- seedling; Zea mays [Persans 2001]

Cloning:
- expressed in Saccharomyces cerevisiae strain WAT11; Zea mays [Spiteller 2001]
- expressed in Saccharomyces cerevisiae strain WAT11 and in Escherichia coli strain BL21 (DE3); Zea mays [Glawischnig 1999]
- expressed in Saccharomyces cerevisiae WAT11 cells; Zea mays [Frey 1997]

Names used:
- BX4; Zea mays [Frey 1997, Glawischnig 1999, Spiteller 2001]
- Cyp71C1; Zea mays [Persans 2001]

References:
[Frey 1997] Frey, M.; Chomet, P.; Glawischnig, E.; Stettner, C.; Grun, S.; Winklmair, A.; Eisenreich, W.; Bacher, A.; Meeley, R.B.; Briggs, S.P.; Simcox, K.; Gierl, A. Analysis of a chemical plant defense mechanism in grasses (1997), Science, 277, 696-699.
[Glawischnig 1999] Glawischnig, E.; Grün, S.; Frey, M.; Gierl, A. Cytochrome P450 monooxygenases of DIBOA biosynthesis: Specificity and conservation among grasses (1999), Phytochemistry, 50, 925-930.
[Spiteller 2001] Spiteller, P.; Glawischnig, E.; Gierl, A.; Steglich, W. Studies on the biosynthesis of 2-hydroxy-1,4-benzoxazin-3-one (HBOA) from 3-hydroxyindolin-2-one in Zea mays (2001), Phytochemistry, 57, 373-376.
[Persans 2001] Persans, M.; Wang, J.; Schuler, M. Characterization of maize cytochrome P450 monooxygenases induced in response to safeners and bacterial pathogens (2001), Plant Physiol., 125, 1126-1138.